# Aspartokinase (HOM3, YER052C, UniProt P10869); also called Aspartate kinase

Organism: Saccharomyces cerevisiae S288C
EC: 2.7.2.4
General function: Involved in amino acid binding
Specific function: ATP + L-aspartate = ADP + 4-phospho-L- aspartate

## Reactions
Adenosine triphosphate + L-Aspartic acid => ADP + 4-Phospho-L-aspartic acid
L-Aspartic acid + Adenosine triphosphate => ADP + 4-Phospho-L-aspartic acid
L-aspartic 4-semialdehyde + hydron + NADPH => NADP + L-Homoserine
L-Aspartic acid + Adenosine triphosphate => 4-Phospho-L-aspartic acid + ADP

## Pathways
Cysteine Metabolism (PW002383); Methionine metabolism and salvage (PW002384); threonine metabolism (PW002401); Cysteine and methionine metabolism (ec00270); Glycine, serine and threonine metabolism (ec00260); Lysine biosynthesis (ec00300)

## Metabolites
L-aspartic 4-semialdehyde; L-Homoserine; Adenosine triphosphate; 4-Phospho-L-aspartic acid; NADPH; NADP; hydron; L-Aspartic acid; ADP

## Gene Ontology
Function: catalytic activity; transferase activity; transferase activity, transferring phosphorus-containing groups; binding; carboxylic acid binding; amino acid binding; phosphotransferase activity, carboxyl group as acceptor; aspartate kinase activity
Process: metabolic process; cellular metabolic process; cellular amino acid and derivative metabolic process; cellular amino acid metabolic process; cellular amino acid biosynthetic process

## References
PMID 2892836, PMID 2168408, PMID 9169868, PMID 14562106, PMID 17330950, PMID 17287358, PMID 18407956